Caption: The amyloid cascade hypothesis (ACH).Whether by an increase in production (FAD) or an impairment in clearance (SAD), Aβ peptide accumulates through an aggregation pathway populated by different species, i.e. monomers, oligomers, fibrils, and amyloid plaques. Aβ oligomers are the most toxic species, and to a lesser extent fibrils, causing calcium disruption, mitochondrial failure, inflammatory response, oxidative stress, transcriptional impairment, synaptic loss and, finally, neuronal death. In addition, Aβ oligomers induce the hyperphosphorylation of tau, which aggregates into oligomers that evolve to paired helical filaments and finally to NFTs. Tau oligomers are also toxic for neurons, with a strong effect on synapses, and, in turn, induce the formation of Aβ oligomers. In addition to this positive feedback between Aβ and tau aggregation, Aβ and tau cooperatively work to lead to neuronal death. Although still controversial, the ACH covers the multifactorial nature of AD. Aβ: Amyloid-beta peptide; FAD: familial Alzheimer’s disease; NFTs: neurofilament tangles; PHF: paired helical filaments; SAD: sporadic Alzheimer’s disease.
Paper: Amyloid-beta peptide and tau protein crosstalk in Alzheimer’s disease. Alejandro R. Roda, et al. Neural Regen Res. 2022 Aug;17(8):1666-1674. PMC8820696, F2
Pathway figure: Amyloid-beta peptide and tau protein crosstalk in Alzheimer’s disease
